Cyclin D1 action and degradation
The Discodermia calyx Toxin Calyculin A Enhances Cyclin D1 Phosphorylation and Degradation, and Arrests Cell Cycle Progression in Human Breast Cancer Cells. Jessica R. Edelson, et al. Toxins (Basel). 2011 Jan;3(1):105-119. PMC3210456, Figure 7

Model of Cyclin D1 action and degradation. Cyclin D1 is a subunit that binds and activates cyclin-dependent kinases CDK4/6 to phosphorylate the retinoblastoma protein Rb, to release the transcription factor E2F that is needed for cells to progress from G1 into S phase. Mitogens induce the accumulation of cyclin D1 via transcription in the G1 phase of the cell cycle. The pool of cellular cyclinD1 is controlled by a phosphorylation-dependent pathway, involving the protein Ser/Thr kinase glycogen synthase kinase 3β (GSK3β) and ubiquitination by the E3 ligase SCF. This reaction is reversible, and cyclin D1 can be deubiquitinated by USP2. Polyubiquitinated cyclin D1 is targeted for degradation by the proteosome. Cyclin D1 protein levels may also be regulated by an uncharacterized Thr286 phosphorylation-independent mechanism. Arrows are weighted to indicate rapid degradation of cyclin D1 through the phosphorylation and ubiqiutination-dependent proteosome degradation.

Automatic matches of the figure's words to Homo sapiens gene names (unchecked): GSK3B, CCND1, USP2
